Curated chemical-gene interactions, Comparative Toxicogenomics Database
Organism: Macaca radiata

The compound results in decreased expression of mRNA:
- HOXA10, HOXA11, IGFBP1 (PMID 17709569)

The compound results in decreased expression of protein:
- HOXA10 (PMID 17709569)

Compound: onapristone (MeSH C053238)
